Glycine regulon
Sulfitobacter sp. EE-36, RegPrecise 3

Biological process: Glycine metabolism
Effector: Glycine
Regulator family: RF00504
Regulog: Glycine - Rhodobacterales
Regulator type: RNA regulatory element
Size: 3 genes in 1 operons
Method: comparative genomics reconstruction; positions are relative to the first gene's start codon

Regulated operons:
- gcvT-gcvH-gcvP. Element: ACACCGTTACGGGAG... at -239 (score 45.2); CTAACAACTCTGGAG... at -154 (score 48.7). Genes: gcvT (EE36_09003): Aminomethyltransferase (glycine cleavage system T protein) (EC 2.1.2.10); gcvH (EE36_09008): Glycine cleavage system H protein; gcvP (EE36_09013): Glycine dehydrogenase [decarboxylating] (glycine cleavage system P protein) (EC 1.4.4.2).
